# glucagon-like peptide 1 receptor
KEGG ortholog K04581
Symbol: GLP1R

Pathways
- cAMP signaling pathway (map04024)
- Neuroactive ligand-receptor interaction (map04080)
- Hormone signaling (map04081)
- Insulin secretion (map04911)

Functional classification
- KEGG Orthology (KO) > Brite Hierarchies > Protein families: signaling and cellular processes > G protein-coupled receptors
- G protein-coupled receptors > Secretin receptor family > Pancreatic peptide > Glucagon

Genes in model organisms
- Homo sapiens (human): GLP1R
- Mus musculus (house mouse): Glp1r
- Rattus norvegicus (rat): Glp1r

Cross-references
- GO: 0004967 0044508
- TC: 9.A.14.4.6

References
- During MJ et al. Glucagon-like peptide-1 receptor is involved in learning and neuroprotection. Nat Med 9:1173-9 (2003) doi:10.1038/nm919
- Thorens B et al. Cloning and functional expression of the human islet GLP-1 receptor. Demonstration that exendin-4 is an agonist and exendin-(9-39) an antagonist of the receptor. Diabetes 42:1678-82 (1993) PMID:8405712
